Organism: Mus musculus

Ligands in cell-cell communication lists:
- Amelx (Amelogenin, X isoform): listed by LIANA mouse consensus

Receptor: Lamp2
Protein name: Lysosome-associated membrane glycoprotein 2